Ortholog: para-aminobenzoate synthetase
KEGG ortholog K13950
Symbol: pabAB
EC: 2.6.1.85

Reactions catalysed:
Chorismate + L-Glutamine <=> 4-Amino-4-deoxychorismate + L-Glutamate (R01716)

Pathways:
Folate biosynthesis (map00790)
Biosynthesis of cofactors (map01240)

Functional classification:
Enzymes > 2. Transferases > 2.6  Transferring nitrogenous groups > 2.6.1  Transaminases > 2.6.1.85  aminodeoxychorismate synthase

Genes in model organisms:
Saccharomyces cerevisiae (budding yeast): ABZ1
Arabidopsis thaliana (thale cress): emb1997
Schizosaccharomyces pombe (fission yeast): abz1
Oryza sativa japonica (Japanese rice): ADCS

Cross-references:
GO: 0046820

References:
Basset GJ et al. Folate synthesis in plants: the p-aminobenzoate branch is initiated by a bifunctional PabA-PabB protein that is targeted to plastids. Proc Natl Acad Sci U S A 101:1496-501 (2004) doi:10.1073/pnas.0308331100
Camara D et al. The synthesis of pABA: Coupling between the glutamine amidotransferase and aminodeoxychorismate synthase domains of the bifunctional aminodeoxychorismate synthase from Arabidopsis thaliana. Arch Biochem Biophys 505:83-90 (2011) doi:10.1016/j.abb.2010.09.010
